SynGO synapse annotation of Mib2
GO-CAM causal activity model. Organism: Rattus norvegicus.
Rationale: Figure 6: confocal imaging of immunofluorescence labeling for Mind Bomb-2 (MIB2) and PSD-95 (DLG4) in cultured rat hippocampal neurons showed partial co-localization. Figure 7: Mib2 associates with the NR2B subunit in the hippocampus. "forskolin treatment resulted in an increase in NR2B phosphorylation (lanes 1 versus 2, top panel), and a corresponding increase in Mib2 co-immunoprecipitation with the NR2B subunit (lanes 1 versus 2, bottom panel). Similar results were obtained when KCl was added at the last 5 min of forskolin treatment to mimic brief neuronal stimulation (Fig. 7, lanes 3 versus 1 and 2). Together these results suggest that in the hippocampus, Mib2 binds NR2B in an activity-dependent manner." Figure 8: Mib2 ubiquitinates the NR2B subunit in a Fyn phosphorylation-dependent manner (in HEK293 cells). Figure 9: Expression of Mib2 depresses NR2B-containing NMDAR channel function in a ubiquitin-dependent manner (in HEK293 cells).. Experimental description: M&M: "For the preparation of primary hippocampal neurons, newborn rats (P0) were decapitated, and hippocampi were dissected bilaterally. " antibody: "Affinity-purified rabbit polyclonal sera directed against a peptide sequence of mouse Mib2 (amino acids (aa) 429 - 443) was generated by New England Peptide (Gardner, MA) (Supplemental Fig. S1). Anti-Mib2 (mouse) antibodies were from Abnova (Taipei, Taiwan)."

Annotated activities:
1. activity of Mib2 [cell-based assay, confocal microscopy, direct assay, immunodetection assay: PMID 17962190]
   part of: regulation protein catabolic process at postsynapse (occurs in glutamatergic synapse (part of hippocampal formation)) [PMID 17962190]

Gene products: Mib2